Organism: Homo sapiens
Source: CORUM
Cell line: in vitro
Purification: anti tag coimmunoprecipitation
Reference: PMID 16020545

Subunits (5):
- COG1 (component of oligomeric golgi complex 1): Conserved oligomeric Golgi complex subunit 1
- COG6 (component of oligomeric golgi complex 6): Conserved oligomeric Golgi complex subunit 6
- COG7 (component of oligomeric golgi complex 7): Conserved oligomeric Golgi complex subunit 7
- COG5 (component of oligomeric golgi complex 5): Conserved oligomeric Golgi complex subunit 5
- COG8 (component of oligomeric golgi complex 8): Conserved oligomeric Golgi complex subunit 8

Complex: COG1-COG8-COG5-COG6-COG7 subcomplex
COG8 mediates interaction between COG1-COG8 subcomplex and COG5-COG6-COG7 subcomplex.For defining the complex composition the authors combined in vitro co-translation assay with co-immunoprecipitation.
Functions: retrograde transport, vesicle recycling within Golgi; Golgi organization; protein transport
